# Triosephosphate isomerase (gene TPIA, UniProt Q5PJE0, HMDBP13034); also called TIM, TPI, Triose-phosphate isomerase

Organism: Salmonella enterica subsp. enterica serovar Paratyphi A str. ATCC 9150
EC: 5.3.1.1
Specific function: Involved in the gluconeogenesis. Catalyzes stereospecifically the conversion of dihydroxyacetone phosphate (DHAP) to D-glyceraldehyde-3-phosphate (G3P).
Domains: TIM (PF00121)

## Reactions
Glyceraldehyde 3-phosphate = Dihydroxyacetone phosphate (experimental data; R01015)

## Pathways
Biosynthesis of amino acids (map01230); Biosynthesis of secondary metabolites (map01110); Carbon metabolism (map01200); Fructose and mannose metabolism (map00051); gluconeogenesis; glycolysis; Glycolysis / Gluconeogenesis (map00010); Inositol phosphate metabolism (map00562); Microbial metabolism in diverse environments (map01120)

## Gene Ontology
Biological process: gluconeogenesis; glycolysis
Cellular component: cytoplasm
Molecular function: triose-phosphate isomerase activity

## References
PMID 15531882